MNXR144484: phosphoglycerate kinase

Reaction: Glyceric acid 1,3-biphosphate (MNXM1364465) + (R)-ADP-alpha-S (MNXM165334) = (R)-ATP-alpha-S (MNXM165341) + (2R)-3-phosphoglycerate (MNXM727604)
Not balanced or not checked.
EC numbers: 2.7.2.3 (phosphoglycerate kinase)

The same reaction in each source database:
- SABIO-RK 9701: Glycerate 3-phosphate + (R)-ATP-alpha-S = Glycerate 1,3-bisphosphate + (R)-ADP-alpha-S
